Pathway: urea degradation
Organism: Burkholderia cenocepacia (strain ATCC BAA-245 / DSM 16553 / LMG 16656 / NCTC 13227 / J2315 / CF5610) (Burkholderia cepacia (strain J2315))

Class: Nitrogen metabolism

Sub-pathway: CO(2) and NH(3) from urea (urease route)
Step 1 of 1: Urease subunit gamma, gene ureA (BceJ2315_30510), UniProt B4ECC5, EC 3.5.1.5
  urea + 2 H2O + H(+) = hydrogencarbonate + 2 NH4(+) [RHEA:20557]
  Location: Cytoplasm
  Evidence for the pathway: by sequence model
Step 1 of 1: Urease subunit beta, gene ureB (BceJ2315_30520), UniProt B4ECC6, EC 3.5.1.5
  urea + 2 H2O + H(+) = hydrogencarbonate + 2 NH4(+) [RHEA:20557]
  Location: Cytoplasm
  Evidence for the pathway: by sequence model
Step 1 of 1: Urease subunit alpha, gene ureC (BceJ2315_30530), UniProt B4ECC7, EC 3.5.1.5
  urea + 2 H2O + H(+) = hydrogencarbonate + 2 NH4(+) [RHEA:20557]
  Cofactors: Ni cation
  Location: Cytoplasm
  Evidence for the pathway: by sequence model
